MNXR118503: reaction in the MetaNetX namespace

Reaction: (E)-(indol-3-yl)acetaldehyde oxime + a reduced two electron carrier = N-Hydroxyl-tryptamine + Acceptor
Not balanced or not checked.
Compounds:
- (E)-(indol-3-yl)acetaldehyde oxime (MNXM1364301; chebi:17545), C10H10N2O, charge 0, SMILES O/N=C/CC1=CNC2=C1C=CC=C2
- a reduced two electron carrier (MNXM36; metacycM:Donor-H2), H4*, charge 0, SMILES [H][*]([H])([H])[H]
- N-Hydroxyl-tryptamine (MNXM5843; chebi:80959), C10H12N2O, charge 0, SMILES ONCCC1=CNC2=CC=CC=C12
- Acceptor (MNXM8975; keggC:C00028)
EC numbers: 1.5.99

The same reaction in each source database:
- MetaCyc RXN-1406: N-hydroxyl-tryptamine + an oxidized electron carrier => (E)-(indol-3-yl)acetaldehyde oxime + a reduced two electron carrier
- ModelSEED rxn43544: N-Hydroxyl-tryptamine + Acceptor = 3-Indoleacetaldoxime + Donor-H2
